MNXR152605: 3 Hydroxyacyl ACPCoA Transacylase

Reaction: (3R)-3-hydroxydodecanoyl-CoA (MNXM4926) + acyl carrier protein = CoA (MNXM727276) + (R)-3-Hydroxydodecanoyl-[acyl-carrier protein] (MNXM733304)
Not balanced or not checked.
Compounds:
- (3R)-3-hydroxydodecanoyl-CoA (MNXM4926; chebi:74276), C33H54N7O18P3S, charge -4, SMILES CCCCCCCCC[C@@H](O)CC(=O)SCCNC(=O)CCNC(=O)[C@H](O)C(C)(C)COP(=O)([O-])OP(=O)([O-])OC[C@H]1O[C@@H](N2C=NC3=C2N=CN=C3N)[C@H](O)[C@@H]1OP(=O)([O-])[O-]
- acyl carrier protein (named as in the source reaction)
- CoA (MNXM727276; chebi:57287), C21H32N7O16P3S, charge -4, SMILES CC(C)(COP(=O)([O-])OP(=O)([O-])OC[C@H]1O[C@@H](N2C=NC3=C2N=CN=C3N)[C@H](O)[C@@H]1OP(=O)([O-])[O-])[C@@H](O)C(=O)NCCC(=O)NCCS
- (R)-3-Hydroxydodecanoyl-[acyl-carrier protein] (MNXM733304; biggM:3hddecACP), C23H43N2O9PS*, charge -1, SMILES [*]OP(=O)([O-])OCC(C)(C)C(O)C(=O)NCCC(=O)NCCSC(=O)CC(O)CCCCCCCCC

The same reaction in each source database:
- BiGG 3HAACOAT120 (3 Hydroxyacyl ACPCoA Transacylase): Acyl carrier protein + (R)-3-Hydroxydodecanoyl-CoA = (R)-3-Hydroxydodecanoyl-[acyl-carrier protein] + Coenzyme A
